Pathway figure: Contribution of de novo fatty acid synthesis to hepatic steatosis and insulin resistance: lessons from genetically engineered mice
Paper: Contribution of de novo fatty acid synthesis to hepatic steatosis and insulin resistance: lessons from genetically engineered mice. Catherine Postic, et al. J Clin Invest. 2008 Mar 3;118(3):829-838. PMC2254980, F4
Text mining of the figure suggests these Mus musculus genes: Acc, Fas, Elovl6, Scd1, Tg

Caption: The conversion of glucose into TGs is nutritionally regulated, and both insulin and glucose signaling pathways are activated in response to dietary carbohydrates to synergistically induce gene expression. The transcription factor SREBP-1c mediates the effect of insulin on GK, ACC, FAS, ELOVL6, SCD1, and GPAT. LXRs are also important regulators of TG synthesis, through the direct transcriptional activation of ACC, FAS, and SCD1 but also indirectly via the insulin-mediated transcriptional activation of SREBP1-c. ChREBP, which is induced by glucose, is required for the induction of L-PK, which is exclusively dependent on glucose. The induction of ACC, FAS, ELOVL6, and SCD1 genes is under the synergistic action of ChREBP and SREBP-1c in response to glucose and insulin, respectively. The direct effect of ChREBP on GPAT expression is not clearly established. ChREBP is also a direct transcriptional target of LXRs, and glucose was recently shown to bind and activate LXRs, thereby indicating that LXRs are part of the glucose signaling pathway. However, in our point of view, the relevance of a potential regulation by LXRs of glucose-sensitive genes needs to be demonstrated in a physiological context. The transcriptional regulation of DGAT in liver is, to our knowledge, still largely unknown.
